ethyl myristate
Homo sapiens, Comparative Toxicogenomics Database, MeSH C032396

Interactions in context:
- ethyl myristate binds to and results in decreased activity of AR protein (PMID 27633901)
- ethyl myristate binds to and results in decreased activity of ESR1 protein (PMID 27633901)
- ethyl myristate binds to and results in decreased activity of ESR2 protein (PMID 27633901)
- ethyl myristate binds to and results in decreased activity of NR3C1 protein (PMID 27633901)
- ethyl myristate binds to and results in decreased activity of PGR protein (PMID 27633901)
- ethyl myristate binds to and results in decreased activity of PPARG protein (PMID 27633901)
- ethyl myristate binds to and results in decreased activity of THRB protein (PMID 27633901)
